Iron
Macaca mulatta, Comparative Toxicogenomics Database, MeSH D007501

Interactions in context:
- MAOA gene polymorphism affects the susceptibility to Iron deficiency (PMID 22340208)
